Curated chemical-gene interactions, Comparative Toxicogenomics Database
Organism: Oryctolagus cuniculus

Interactions in context:
- Folic Acid inhibits the reaction [the compound results in decreased expression of ALB protein] (PMID 16249067)

Compound: Potassium Dichromate (MeSH D011192)
